Histidine metabolism
KEGG reference pathway map00340
Class: Metabolism > Amino acid metabolism

Histidine biosynthesis, PRPP => histidine (module M00026):
(1) 5-Phospho-alpha-D-ribose 1-diphosphate <=> 1-(5-Phospho-D-ribosyl)-ATP. Reaction R01071: 1-(5-Phospho-D-ribosyl)-ATP + Diphosphate <=> ATP + 5-Phospho-alpha-D-ribose 1-diphosphate [EC 2.4.2.17]. Catalysed by ATP phosphoribosyltransferase (hisG, K00765); ATP phosphoribosyltransferase regulatory subunit (hisZ, K02502). Genes: budding yeast HIS1; Arabidopsis ATP-PRT2, ATP-PRT1; E. coli hisG.
(2) 1-(5-Phospho-D-ribosyl)-ATP => Phosphoribosyl-AMP. Reaction R04035: 1-(5-Phospho-D-ribosyl)-ATP + H2O <=> Phosphoribosyl-AMP + Diphosphate [EC 3.6.1.31]. Catalysed by phosphoribosyl-ATP pyrophosphohydrolase (hisE, K01523); phosphoribosyl-AMP cyclohydrolase / phosphoribosyl-ATP pyrophosphohydrolase (hisIE, K11755); phosphoribosyl-ATP pyrophosphohydrolase / phosphoribosyl-AMP cyclohydrolase / histidinol dehydrogenase (HIS4, K14152). Genes: budding yeast HIS4; Arabidopsis AT-IE; E. coli hisI.
(3) Phosphoribosyl-AMP => 5-(5-Phospho-D-ribosylaminoformimino)-1-(5-phosphoribosyl)-imidazole-4-carboxamide. Reaction R04037: Phosphoribosyl-AMP + H2O <=> 5-(5-Phospho-D-ribosylaminoformimino)-1-(5-phosphoribosyl)-imidazole-4-carboxamide [EC 3.5.4.19]. Catalysed by phosphoribosyl-AMP cyclohydrolase (hisI, K01496); phosphoribosyl-AMP cyclohydrolase / phosphoribosyl-ATP pyrophosphohydrolase (hisIE, K11755); phosphoribosyl-ATP pyrophosphohydrolase / phosphoribosyl-AMP cyclohydrolase / histidinol dehydrogenase (HIS4, K14152). Genes: budding yeast HIS4; Arabidopsis AT-IE; E. coli hisI.
(4) Reaction R04640: 5-(5-Phospho-D-ribosylaminoformimino)-1-(5-phosphoribosyl)-imidazole-4-carboxamide <=> N-(5'-Phospho-D-1'-ribulosylformimino)-5-amino-1-(5''-phospho-D-ribosyl)-4-imidazolecarboxamide [EC 5.3.1.16]. Catalysed by phosphoribosylformimino-5-aminoimidazole carboxamide ribotide isomerase (hisA, K01814); phosphoribosyl isomerase A (priA, K24017). Genes: budding yeast HIS6; Arabidopsis APG10; E. coli hisA.
(5) N-(5'-Phospho-D-1'-ribulosylformimino)-5-amino-1-(5''-phospho-D-ribosyl)-4-imidazolecarboxamide => D-erythro-1-(Imidazol-4-yl)glycerol 3-phosphate. Reaction R04558: N-(5'-Phospho-D-1'-ribulosylformimino)-5-amino-1-(5''-phospho-D-ribosyl)-4-imidazolecarboxamide + L-Glutamine <=> D-erythro-1-(Imidazol-4-yl)glycerol 3-phosphate + 1-(5'-Phosphoribosyl)-5-amino-4-imidazolecarboxamide + L-Glutamate [EC 4.3.2.10]. Catalysed by imidazole glycerol-phosphate synthase (HIS7, K01663); imidazole glycerol-phosphate synthase subunit HisF (hisF, K02500); imidazole glycerol-phosphate synthase subunit HisH (hisH, K02501). Genes: budding yeast HIS7; Arabidopsis AT-HF; E. coli hisF, hisH.
(6) D-erythro-1-(Imidazol-4-yl)glycerol 3-phosphate => 3-(Imidazol-4-yl)-2-oxopropyl phosphate. Reaction R03457: D-erythro-1-(Imidazol-4-yl)glycerol 3-phosphate <=> 3-(Imidazol-4-yl)-2-oxopropyl phosphate + H2O [EC 4.2.1.19]. Catalysed by imidazoleglycerol-phosphate dehydratase / histidinol-phosphatase (hisB, K01089); imidazoleglycerol-phosphate dehydratase (hisB, K01693). Genes: budding yeast HIS3; Arabidopsis IGPD, HISN5B; E. coli hisB.
(7) 3-(Imidazol-4-yl)-2-oxopropyl phosphate <=> L-Histidinol phosphate. Reaction R03243: L-Histidinol phosphate + 2-Oxoglutarate <=> 3-(Imidazol-4-yl)-2-oxopropyl phosphate + L-Glutamate [EC 2.6.1.9]. Catalysed by histidinol-phosphate aminotransferase (hisC, K00817). Genes: budding yeast HIS5; Arabidopsis HISN6B, HPA1; E. coli hisC.
(8) L-Histidinol phosphate => L-Histidinol. Reaction R03013: L-Histidinol phosphate + H2O <=> L-Histidinol + Orthophosphate [EC 3.1.3.15]. Catalysed by imidazoleglycerol-phosphate dehydratase / histidinol-phosphatase (hisB, K01089); histidinol-phosphatase (PHP family) (hisK, hisJ, K04486); histidinol-phosphatase (hisN, K05602); inositol-phosphate phosphatase / L-galactose 1-phosphate phosphatase / histidinol-phosphatase (IMPL2, K18649); histidinol-phosphatase (K28842). Genes: budding yeast HIS2; Arabidopsis IMPL2; E. coli hisB.
(9) L-Histidinol => L-Histidinal. Reaction R03012: L-Histidinol + NAD+ <=> L-Histidinal + NADH + H+ [EC 1.1.1.23]. Catalysed by histidinol dehydrogenase (hisD, K00013); phosphoribosyl-ATP pyrophosphohydrolase / phosphoribosyl-AMP cyclohydrolase / histidinol dehydrogenase (HIS4, K14152). Genes: budding yeast HIS4; Arabidopsis HDH; E. coli hisD.
(10) L-Histidinal => L-Histidine. Reaction R01163: L-Histidinal + H2O + NAD+ <=> L-Histidine + NADH + H+ [EC 1.1.1.23]. Catalysed by histidinol dehydrogenase (hisD, K00013); phosphoribosyl-ATP pyrophosphohydrolase / phosphoribosyl-AMP cyclohydrolase / histidinol dehydrogenase (HIS4, K14152). Genes: budding yeast HIS4; Arabidopsis HDH; E. coli hisD.

Histidine degradation, histidine => N-formiminoglutamate => glutamate (module M00045):
(1) L-Histidine => Urocanate. Reaction R01168: L-Histidine <=> Urocanate + Ammonia [EC 4.3.1.3]. Catalysed by histidine ammonia-lyase (hutH, HAL, K01745). Genes: human HAL.
(2) Urocanate => 4-Imidazolone-5-propanoate. Reaction R02914: 4-Imidazolone-5-propanoate <=> Urocanate + H2O [EC 4.2.1.49]. Catalysed by urocanate hydratase (hutU, UROC1, K01712). Genes: human UROC1.
(3) 4-Imidazolone-5-propanoate => N-Formimino-L-glutamate. Reaction R02288: 4-Imidazolone-5-propanoate + H2O <=> N-Formimino-L-glutamate [EC 3.5.2.7]. Catalysed by imidazolonepropionase (hutI, AMDHD1, K01468). Genes: human AMDHD1.
(4) N-Formimino-L-glutamate => N-Formyl-L-glutamate. Reaction R02286: N-Formimino-L-glutamate + H2O <=> N-Formyl-L-glutamate + Ammonia [EC 3.5.3.13]. Catalysed by formimidoylglutamate deiminase (hutF, K05603).
(5) N-Formyl-L-glutamate => L-Glutamate. Reaction R00525: N-Formyl-L-glutamate + H2O <=> Formate + L-Glutamate [EC 3.5.1.68]. Catalysed by N-formylglutamate deformylase (hutG, K01458).
  Alternative to steps 4-5: N-Formimino-L-glutamate => L-Glutamate. Reaction R02285: N-Formimino-L-glutamate + H2O <=> L-Glutamate + Formamide [EC 3.5.3.8]. Catalysed by formiminoglutamase (hutG, K01479). Alternatively: Reaction R02287: 5-Formiminotetrahydrofolate + L-Glutamate <=> Tetrahydrofolate + N-Formimino-L-glutamate [EC 2.1.2.5]. Catalysed by glutamate formiminotransferase / 5-formyltetrahydrofolate cyclo-ligase (fctD, K00603); glutamate formiminotransferase / formiminotetrahydrofolate cyclodeaminase (FTCD, K13990). Genes: human FTCD.

Ergothioneine biosynthesis, bacteria, histidine => ergothioneine (module M01062):
(1) L-Glutamate + L-Cysteine => gamma-L-Glutamyl-L-cysteine. Reaction R00894: ATP + L-Glutamate + L-Cysteine <=> ADP + Orthophosphate + gamma-L-Glutamyl-L-cysteine [EC 6.3.2.2]. Catalysed by glutamate---cysteine ligase (gshA, egtA, K01919). Genes: Arabidopsis GSH1; E. coli gshA.
(2) New starting compound: L-Histidine => Hercynine. Reaction R01169: L-Histidine + 3 S-Adenosyl-L-methionine + H+ <=> Hercynine + 3 S-Adenosyl-L-homocysteine [EC 2.1.1.44]. Catalysed by L-histidine Nalpha-methyltransferase (egtD, K18911); L-histidine Nalpha-methyltransferase / hercynylcysteine S-oxide synthase (EGT1, K20246).
(3) gamma-L-Glutamyl-L-cysteine + Hercynine => gamma-L-Glutamyl-S-(hercyn-2-yl)-L-cysteine S-oxide. Reaction R11013: Hercynine + gamma-L-Glutamyl-L-cysteine + Oxygen <=> gamma-L-Glutamyl-S-(hercyn-2-yl)-L-cysteine S-oxide + H2O [EC 1.14.99.50]. Catalysed by gamma-glutamyl hercynylcysteine S-oxide synthase (egtB, K18912).
(4) gamma-L-Glutamyl-S-(hercyn-2-yl)-L-cysteine S-oxide => S-(Hercyn-2-yl)-L-cysteine S-oxide. Reaction R11021: gamma-L-Glutamyl-S-(hercyn-2-yl)-L-cysteine S-oxide + H2O <=> S-(Hercyn-2-yl)-L-cysteine S-oxide + L-Glutamate [EC 3.5.1.118]. Catalysed by gamma-glutamyl hercynylcysteine S-oxide hydrolase (egtC, K07008).
(5) S-(Hercyn-2-yl)-L-cysteine S-oxide => Ergothioneine. Reaction R11023: S-(Hercyn-2-yl)-L-cysteine S-oxide + Reduced acceptor <=> Ergothioneine + Pyruvate + Ammonia + Acceptor [EC 4.4.1.36]. Catalysed by hercynylcysteine S-oxide lyase (egtE, K18913); hercynylcysteine S-oxide lyase (EGT2, K20247).

Ergothioneine biosynthesis, fungi, histidine => ergothioneine (module M01061):
(1) L-Histidine => Hercynine. Reaction R01169 (egtD, EGT1), as in step 2 of module M01062.
(2) Hercynine => S-(Hercyn-2-yl)-L-cysteine S-oxide. Reaction R11014: Hercynine + L-Cysteine + Oxygen <=> S-(Hercyn-2-yl)-L-cysteine S-oxide + H2O [EC 1.21.3.10]. Catalysed by L-histidine Nalpha-methyltransferase / hercynylcysteine S-oxide synthase (EGT1, K20246).
(3) S-(Hercyn-2-yl)-L-cysteine S-oxide => Ergothioneine. Reaction R11023 (egtE, EGT2), as in step 5 of module M01062.

Ergothioneine anaerobic biosynthesis, histidine => ergothioneine (module M01063):
(1) L-Histidine => Hercynine. Reaction R01169 (egtD, EGT1), as in step 2 of module M01062.
(2) Hercynine => Ergothioneine. Reaction R13641: Hercynine + [Protein]-S-sulfanyl-L-cysteine <=> Ergothioneine + [Protein]-L-cysteine [EC 2.8.1.-]. Catalysed by hercynine sulfurtransferase (eanB, K28982).

Further reactions:
  L-Histidine => N(pi)-Methyl-L-histidine. Reaction R01159: L-Histidine + S-Adenosyl-L-methionine <=> N(pi)-Methyl-L-histidine + S-Adenosyl-L-homocysteine [EC 2.1.1.-].
  N(pi)-Methyl-L-histidine => beta-Alanyl-N(pi)-methyl-L-histidine. Reaction R03286: ATP + N(pi)-Methyl-L-histidine + beta-Alanine <=> ADP + Orthophosphate + beta-Alanyl-N(pi)-methyl-L-histidine [EC 6.3.2.11]. Catalysed by carnosine synthase (CRNS1, ATPGD1, K14755). Genes: human CARNS1.
  beta-Alanyl-N(pi)-methyl-L-histidine => N(pi)-Methyl-L-histidine. Reaction R03288: beta-Alanyl-N(pi)-methyl-L-histidine + H2O <=> beta-Alanine + N(pi)-Methyl-L-histidine [EC 3.4.13.20, 3.4.13.5]. Catalysed by beta-Ala-His dipeptidase (CNDP1, K05604). Genes: human CNDP1.
  L-Histidine <=> Imidazol-5-yl-pyruvate. Reaction R01161: L-Histidine + 2-Oxoglutarate <=> Imidazol-5-yl-pyruvate + L-Glutamate [EC 2.6.1.38]. Enzyme: histidine transaminase.
  Links Imidazol-5-yl-pyruvate and Imidazole-4-acetaldehyde. Reaction R04874: Imidazol-5-yl-pyruvate <=> Imidazole-4-acetaldehyde + CO2.
  Imidazole-4-acetaldehyde => Imidazole-4-acetate. Reaction R04065: Imidazole-4-acetaldehyde + NAD+ + H2O <=> Imidazole-4-acetate + NADH + H+ [EC 1.2.1.3]. Catalysed by aldehyde dehydrogenase (NAD+) (ALDH, K00128); aldehyde dehydrogenase family 9 member A1 (ALDH9A1, K00149); aldehyde dehydrogenase family 7 member A1 (ALDH7A1, K14085). Genes: human ALDH2, ALDH1B1, ALDH3A2, ALDH9A1, ALDH7A1; budding yeast ALD5, HFD1, ALD3, ALD2, ALD4, ALD6; Arabidopsis ALDH2B7, ALDH3H1, ALDH2B4, ALDH22A1, ALDH3I1, ALDH3F1, ALDH7B4.
  Imidazole-4-acetate => 4-Imidazolone-5-acetate. Reaction R04066: Imidazole-4-acetate + Oxygen + NADH + H+ <=> 4-Imidazolone-5-acetate + NAD+ + H2O [EC 1.14.13.5]. Enzyme: imidazoleacetate 4-monooxygenase.
  4-Imidazolone-5-acetate => N-Formimino-L-aspartate. Reaction R04214: N-Formimino-L-aspartate <=> 4-Imidazolone-5-acetate + H2O [EC 3.5.2.-].
  N-Formimino-L-aspartate => N-Formyl-L-aspartate. Reaction R03188: N-Formimino-L-aspartate + H2O <=> N-Formyl-L-aspartate + Ammonia [EC 3.5.3.5]. Enzyme: formimidoylaspartate deiminase.
  N-Formyl-L-aspartate => L-Aspartate. Reaction R00526: N-Formyl-L-aspartate + H2O <=> Formate + L-Aspartate [EC 3.5.1.15, 3.5.1.8]. Catalysed by aspartoacylase (ASPA, aspA, K01437). Genes: human ASPA, ACY3.
  Imidazole-4-acetate => 1-(5-Phosphoribosyl)imidazole-4-acetate. Reaction R04068: ATP + Imidazole-4-acetate + 5-Phospho-alpha-D-ribose 1-diphosphate + H2O <=> ADP + Orthophosphate + 1-(5-Phosphoribosyl)imidazole-4-acetate + Diphosphate [EC 6.3.4.8]. Enzyme: imidazoleacetate---phosphoribosyldiphosphate ligase.
  1-(5-Phosphoribosyl)imidazole-4-acetate => (1-Ribosylimidazole)-4-acetate. Reaction R04479: 1-(5-Phosphoribosyl)imidazole-4-acetate + H2O <=> (1-Ribosylimidazole)-4-acetate + Orthophosphate.
  Imidazol-5-yl-pyruvate => Imidazole lactate. Reaction R04876: Imidazol-5-yl-pyruvate + NADH + H+ <=> Imidazole lactate + NAD+.
  L-Histidine => Carnosine. Reaction R01164: ATP + L-Histidine + beta-Alanine <=> ADP + Orthophosphate + Carnosine [EC 6.3.2.11]. Catalysed by carnosine synthase (CRNS1, ATPGD1, K14755). Genes: human CARNS1.
  Carnosine => L-Histidine. Reaction R01166: Carnosine + H2O <=> beta-Alanine + L-Histidine [EC 3.4.13.18, 3.4.13.20]. Catalysed by beta-Ala-His dipeptidase (CNDP1, K05604); cytosolic nonspecific dipeptidase (CNDP2, K08660). Genes: human CNDP1, CNDP2.
  L-Histidine => Histamine. Reaction R01167: L-Histidine <=> Histamine + CO2 [EC 4.1.1.22]. Catalysed by histidine decarboxylase (hdc, HDC, K01590). Genes: human HDC.
  Histamine => Imidazole-4-acetaldehyde. Reaction R02150: Histamine + Oxygen + H2O <=> Imidazole-4-acetaldehyde + Ammonia + Hydrogen peroxide [EC 1.4.3.22]. Catalysed by diamine oxidase (AOC1, ABP1, K11182). Genes: human AOC1.
  Histamine => 4-(beta-Acetylaminoethyl)imidazole. Reaction R02152: Histamine + Acetyl-CoA <=> 4-(beta-Acetylaminoethyl)imidazole + CoA [EC 2.3.1.-].
  Histamine => N-Methylhistamine. Reaction R02155: S-Adenosyl-L-methionine + Histamine <=> S-Adenosyl-L-homocysteine + N-Methylhistamine [EC 2.1.1.8]. Catalysed by histamine N-methyltransferase (HNMT, K00546). Genes: human HNMT.
  N-Methylhistamine => Methylimidazole acetaldehyde. Reaction R04674: N-Methylhistamine + H2O + Oxygen <=> Methylimidazole acetaldehyde + Ammonia + Hydrogen peroxide [EC 1.4.3.22, 1.4.3.4]. Catalysed by monoamine oxidase (MAO, aofH, K00274); diamine oxidase (AOC1, ABP1, K11182). Genes: human MAOA, MAOB, AOC1.
  Methylimidazole acetaldehyde => Methylimidazoleacetic acid. Reaction R04996: Methylimidazole acetaldehyde + NAD+ + H2O <=> Methylimidazoleacetic acid + NADH + H+ [EC 1.2.1.5]. Catalysed by aldehyde dehydrogenase (NAD(P)+) (ALDH3, K00129). Genes: human ALDH3A1, ALDH1A3, ALDH3B1, ALDH3B2.
  Carnosine => beta-Alanyl-N(pi)-methyl-L-histidine. Reaction R02144: S-Adenosyl-L-methionine + Carnosine <=> S-Adenosyl-L-homocysteine + beta-Alanyl-N(pi)-methyl-L-histidine [EC 2.1.1.22]. Catalysed by carnosine N-methyltransferase (CARNMT1, K19787); carnosine N-methyltransferase (K22437). Genes: human CARNMT1; budding yeast YNL092W; Arabidopsis AT2G32160, AT2G32170.
  Urocanate => Dihydrourocanate. Reaction R10330: Dihydrourocanate + Acceptor <=> Urocanate + Reduced acceptor [EC 1.3.99.33]. Catalysed by urocanate reductase (urdA, K17363).
  4-Imidazolone-5-propanoate => Hydantoin-5-propionate. Reaction R00069: Hydantoin-5-propionate + Hydrogen peroxide <=> 4-Imidazolone-5-propanoate + Oxygen + H2O [EC 1.17.3.2, 1.14.13.-]. Enzyme: xanthine oxidase.
  Hydantoin-5-propionate => N-Carbamyl-L-glutamate. Reaction R04875: Hydantoin-5-propionate + H2O <=> N-Carbamyl-L-glutamate.
  N-Carbamyl-L-glutamate => L-Glutamate. Reaction R00254: L-Glutamate + Ammonia + CO2 <=> N-Carbamyl-L-glutamate + H2O [EC 3.5.1.87]. Enzyme: N-carbamoyl-L-amino-acid hydrolase.
  4-Imidazolone-5-propanoate => Formylisoglutamine. Reaction R04282: 4-Imidazolone-5-propanoate + H2O <=> Formylisoglutamine. Non-enzymatic.
  Formylisoglutamine => Isoglutamine. Reaction R04879: Formylisoglutamine + H2O <=> Isoglutamine.
  4-Imidazolone-5-propanoate => 4-Oxoglutaramate. Reaction R04283: 4-Imidazolone-5-propanoate + H2O <=> 4-Oxoglutaramate + Formate + Ammonia. Non-enzymatic.
  4-Oxoglutaramate => 2-Oxoglutarate. Reaction R00270: 2-Oxoglutarate + Ammonia <=> 4-Oxoglutaramate + H2O. Non-enzymatic.
  Ergothioneine => Thiourocanic acid. Reaction R04877: Ergothioneine <=> Thiourocanic acid + Trimethylamine.

Other compounds on the map:
  1-(5'-Phosphoribosyl)-5-amino-4-imidazolecarboxamide (C04677)

Modules:
  Histidine biosynthesis, PRPP => histidine (M00026)
  Histidine degradation, histidine => N-formiminoglutamate => glutamate (M00045)
  Ergothioneine biosynthesis, fungi, histidine => ergothioneine (M01061)
  Ergothioneine anaerobic biosynthesis, histidine => ergothioneine (M01063)
  Ergothioneine biosynthesis, bacteria, histidine => ergothioneine (M01062)

Network elements (human):
  Histidine degradation (N01727)
  Histamine biosynthesis (N01729)

Related pathways:
  Pentose phosphate pathway (map00030)
  Purine metabolism (map00230)
  Alanine, aspartate and glutamate metabolism (map00250)

Cross-references:
  GO: 0006547
